# D-lactate dehydrogenase [cytochrome] 2, mitochondrial (DLD2, YDL178W, UniProt P46681); also called Actin-interacting protein 2, D-lactate ferricytochrome C oxidoreductase, D-LCR

Organism: Saccharomyces cerevisiae S288C
EC: 1.1.99.40, 1.1.2.4
Location: Mitochondrion matrix
General function: Involved in catalytic activity
Specific function: In addition to its enzymatic role it could play an important role in the yeast cell morphology

## Reactions
D-Lactic acid + ferricytochrome c => Pyruvic acid + Pentane + hydron

## Pathways
Pyruvate metabolism (PW002447); Pyruvate metabolism (ec00620)

## Metabolites
Pyruvic acid; D-Lactic acid; hydron; Pentane; ferricytochrome c

## Gene Ontology
Function: catalytic activity; binding; nucleoside binding; purine nucleoside binding; adenyl nucleotide binding; FAD or FADH2 binding; oxidoreductase activity

## References
PMID 9169867, PMID 17322287, PMID 10509019, PMID 14562106, PMID 15158445